Drug: Chloroacetic acid
KEGG drug D07677
Also called: Acetocaustin (TN)

Properties:
  Formula: C2H3ClO2
  Exact mass: 93.9822
  Mol weight: 94.50

Efficacy:
  Caustic

Comment:
  Remove of common warts (verry vulgares)
  Same as: C06755

Cross-references:
  CAS: 79-11-8
  PubChem: 51091979
  ChEBI: 27869
  PDB-CCD: R3W[PDBj]
  LigandBox: D07677
  J-GLOBAL: J2.409K
